UDP-N-acetyl-3-dehydro-alpha-D-glucosamine 3-aminotranferase
EC 2.6.1.122
Class: Transferases > Transferring nitrogenous groups > Transaminases
Systematic name: UDP-2-acetamido-3-amino-2,3-dideoxy-alpha-D-glucopyranose:2-oxoglutarate aminotransferase
Also called: gnnB (gene name)

## Reaction
  UDP-2-acetamido-3-amino-2,3-dideoxy-alpha-D-glucopyranose + 2-oxoglutarate = UDP-N-acetyl-3-dehydro-alpha-D-glucosamine + L-glutamate

## Reactions in KEGG
  UDP-2-acetamido-3-amino-2,3-dideoxy-alpha-D-glucopyranose + 2-Oxoglutarate <=> UDP-2-acetamido-3-dehydro-2-deoxy-alpha-D-glucopyranose + L-Glutamate (R12936)

## Substrates
  UDP-2-acetamido-3-amino-2,3-dideoxy-alpha-D-glucopyranose; 2-oxoglutarate

## Products
  UDP-N-acetyl-3-dehydro-alpha-D-glucosamine; L-glutamate

## Comment
  This bacterial enzyme participates, together with EC 1.1.1.374, UDP-N-acetylglucosamine 3-dehydrogenase, in the synthesis of 2,3-diamino-2,3-dideoxy-D-glucopyranose, a component of lipid A in some species.

## Orthologs
  UDP-N-acetyl-3-dehydro-alpha-D-glucosamine 3-aminotranferase (gnnB, K20084)

## History
  EC 2.6.1.122 created 2021

## References
  Sweet CR et al. Oxidation and transamination of the 3"-position of UDP-N-acetylglucosamine by enzymes from Acidithiobacillus ferrooxidans. Role in the formation of lipid a molecules with four amide-linked acyl chains. J Biol Chem 279:25400-10 (2004) PMID:15044494
